Pathway: UMP biosynthesis via de novo pathway
Organism: Sinorhizobium medicae (strain WSM419) (Ensifer medicae)

Class: Pyrimidine metabolism

Sub-pathway: (S)-dihydroorotate from bicarbonate
Step 2 of 3: Aspartate carbamoyltransferase catalytic subunit, gene pyrB (Smed_0936), UniProt A6U811, EC 2.1.3.2
  carbamoyl phosphate + L-aspartate = N-carbamoyl-L-aspartate + phosphate + H(+) [RHEA:20013]
  Function: Catalyzes the condensation of carbamoyl phosphate and aspartate to form carbamoyl aspartate and inorganic phosphate, the committed step in the de novo pyrimidine nucleotide biosynthesis pathway.
  Evidence for the pathway: by sequence model
Step 3 of 3: Dihydroorotase, gene pyrC (Smed_0106), UniProt A6U5N6, EC 3.5.2.3
  (S)-dihydroorotate + H2O = N-carbamoyl-L-aspartate + H(+) [RHEA:24296]
  Cofactors: Zn(2+)
  Evidence for the pathway: by sequence model

Sub-pathway: orotate from (S)-dihydroorotate (quinone route)
Step 1 of 1: Dihydroorotate dehydrogenase (quinone), gene pyrD (Smed_0161), UniProt A6U5U0, EC 1.3.5.2
  (S)-dihydroorotate + a quinone = orotate + a quinol [RHEA:30187]
  Cofactors: FMN
  Location: Cell membrane; Peripheral membrane protein
  Evidence for the pathway: by sequence model

Sub-pathway: UMP from orotate
Step 1 of 2: Orotate phosphoribosyltransferase, gene pyrE (Smed_0107), UniProt A6U5N7, EC 2.4.2.10
  orotidine 5'-phosphate + diphosphate = orotate + 5-phospho-alpha-D-ribose 1-diphosphate [RHEA:10380]
  Cofactors: Mg(2+)
  Function: Catalyzes the transfer of a ribosyl phosphate group from 5-phosphoribose 1-diphosphate to orotate, leading to the formation of orotidine monophosphate (OMP).
  Evidence for the pathway: by sequence model
Step 2 of 2: Orotidine 5'-phosphate decarboxylase, gene pyrF (Smed_3540), UniProt A6UFC6, EC 4.1.1.23
  orotidine 5'-phosphate + H(+) = UMP + CO2 [RHEA:11596]
  Function: Catalyzes the decarboxylation of orotidine 5'-monophosphate (OMP) to uridine 5'-monophosphate (UMP).
  Evidence for the pathway: by sequence model
